# Trp Operon Inactivation (PW000966)

Organism: Escherichia coli K-12 MG1655
Source: ECMDB

## Proteins
DNA-directed RNA polymerase subunit alpha (rpoA, b3295, P0A7Z4); DNA-directed RNA polymerase subunit beta (rpoB, b3987, P0A8V2); DNA-directed RNA polymerase subunit beta' (rpoC, b3988, P0A8T7)

## Metabolites
L-Tryptophan